BLOC1S2: innate immunity interactions
Curated in InnateDB. Organism: Homo sapiens.

- APP interacts with BLOC1S2 (physical association). protein array, PMID 21832049
- Ipo13 interacts with BLOC1S2 (physical association). two hybrid, PMID 27993670